hpn (ZFIN:ZDB-GENE-141212-373)
GO-CAM causal activity model. Organism: Danio rerio.

Annotated activities:
- hpn acts causally upstream of or within regulation of serine-type endopeptidase activity [mutant phenotype: PMID 23954211]
- hpn acts causally upstream of or within blood coagulation, fibrin clot formation [mutant phenotype: PMID 23954211]